Text mining of the figure suggests these Homo sapiens genes: NAMPT, NMNAT3, PARPBP, FOXQ1, SIRT6, SIRT1, PBK

Caption: Mechanisms of NAD+ metabolism-mediated chemoresistance in CRC. This illustration delineates the dual regulatory axes through which dysregulated NAD+ metabolism drives chemoresistance in CRC. On the left, key molecules in NAD+ synthesis and degradation pathways exert their effects: upregulated NAMPT elevates intracellular NAD+ levels and activates the PI3K/Akt pathway to promote EMT, while downregulated mitochondrial NMNAT-3 reduces NAD+ pools and shifts cellular metabolism toward glycolysis. Oxaliplatin-induced DNA damage triggers overexpression of PARP-1/PARPBP, which depletes NAD+ and suppresses SIRT family activity. On the right, core NAD+-dependent enzymes mediate resistance through multi-layered mechanisms: upregulated FOXQ1 enhances SIRT1 expression to promote p53 deacetylation and inhibit apoptosis, and high SIRT6 drives resistance via inflammatory and epigenetic regulation. PARP-1 overactivation further stabilizes the HIF-1α-m6A-LDHA axis to enhance glycolysis, with all these alterations converging to induce chemoresistance in CRC cells
Paper: The role of NAD+ metabolic reprogramming in colorectal cancer chemoresistance: mechanistic insights, clinical translation challenges and opportunities. Zhennan Ma, et al. Front Oncol. 2026 May 28;16(NA). PMC13253425, F2
Pathway figure: NAD+ metabolism-mediated chemoresistance in CRC
